# Azukisaponin III
KEGG compound C08930

## Properties
  Formula: C42H66O15
  Exact mass: 810.4402
  Mol weight: 810.96

## Classification
  Phytochemical compounds > Terpenoids > Triterpenoids (C30) > Others
  Glycosides > O-glycosides > Saponins > Triterpenoid

## Cross-references
  CAS: 82801-38-5
  PubChem: 11122
  KNApSAcK: C00003504
  NIKKAJI: J2.767.401A
